MNXR131526: hydroxylysine kinase

Reaction: GDP + (5R)-5-phosphooxy-L-lysine = GTP + threo-5-hydroxy-L-lysine
Mass and charge balanced.
EC numbers: 2.7.1.81 (hydroxylysine kinase)

The same reaction in each source database:
- SABIO-RK 12826: GTP + allo-Hydroxy-L-lysine = GDP + Phosphoallohydroxy-L-lysine
